b-Methyl-D-Glucoside (cpd11603) in ModelSEED biochemistry

formula C7H14O6, charge 0, mass 0.0; SMILES CO[C@@H]1O[C@H](CO)[C@@H](O)[C@H](O)[C@H]1O; InChIKey HOVAGTYPODGVJG-XUUWZHRGSA-N

Synonyms: 1-O-methyl-beta-D-glucopyranose; beta-methyl-D-glucoside; methyl beta-D-glucoside; methyl-beta-D-glucopyranoside; methyl-beta-D-glucopyranoside hemihydrate; methyl-beta-D-glucose

MetaCyc CPD-3570

Formed in:
- H+ [outside] + b-Methyl-D-Glucoside [outside] <=> H+ [inside] + b-Methyl-D-Glucoside [inside] (rxn05701)